MNXR186114: reaction in the MetaNetX namespace

Reaction: CO2 + 2 NADP(+) + 3-oxooctanoyl-acp + ACP + H2O = 3-Oxohexanoyl-[acp] + Malonyl-acyl-carrierprotein- + 2 NADPH
Not balanced or not checked.

The same reaction in each source database:
- ModelSEED rxn45112: 2 NADPH + 2 H+ + 3-Oxohexanoyl-[acp] + Malonyl-acyl-carrierprotein- = H2O + 2 NADP + CO2 + 3-oxooctanoyl-acp + ACP
